Polyunsaturated fatty acid biosynthesis in Siganus canaliculatus (White-spotted spinefoot) (Chaetodon canaliculatus)

Class: Lipid metabolism

Member: Acyl-CoA Delta-6 desaturase, gene fad1, UniProt B2KKL4, EC 1.14.19.3, 1.14.19.44
  (9Z,12Z)-octadecadienoyl-CoA + 2 Fe(II)-[cytochrome b5] + O2 + 2 H(+) => (6Z,9Z,12Z)-octadecatrienoyl-CoA + 2 Fe(III)-[cytochrome b5] + 2 H2O [RHEA:47140] PMID:20826444
  (9Z,12Z,15Z)-octadecatrienoyl-CoA + 2 Fe(II)-[cytochrome b5] + O2 + 2 H(+) => (6Z,9Z,12Z,15Z)-octadecatetraenoyl-CoA + 2 Fe(III)-[cytochrome b5] + 2 H2O [RHEA:47144] PMID:20826444
  (8Z,11Z,14Z,17Z)-eicosatetraenoyl-CoA + 2 Fe(II)-[cytochrome b5] + O2 + 2 H(+) => (5Z,8Z,11Z,14Z,17Z)-eicosapentaenoyl-CoA + 2 Fe(III)-[cytochrome b5] + 2 H2O [RHEA:46420] PMID:20826444
  (8Z,11Z,14Z)-eicosatrienoyl-CoA + 2 Fe(II)-[cytochrome b5] + O2 + 2 H(+) => (5Z,8Z,11Z,14Z)-eicosatetraenoyl-CoA + 2 Fe(III)-[cytochrome b5] + 2 H2O [RHEA:46424] PMID:20826444
  Location: Membrane; Multi-pass membrane protein
  Evidence for the pathway: curator inference (PMID:20826444)
Member: Acyl-CoA Delta-4 desaturase, gene fad2, UniProt D8X2C5, EC 1.14.19.44
  (8Z,11Z,14Z,17Z)-eicosatetraenoyl-CoA + 2 Fe(II)-[cytochrome b5] + O2 + 2 H(+) => (5Z,8Z,11Z,14Z,17Z)-eicosapentaenoyl-CoA + 2 Fe(III)-[cytochrome b5] + 2 H2O [RHEA:46420] PMID:20826444
  (7Z,10Z,13Z,16Z)-docosatetraenoyl-CoA + 2 Fe(II)-[cytochrome b5] + O2 + 2 H(+) => (4Z,7Z,10Z,13Z,16Z)-docosapentaenoyl-CoA + 2 Fe(III)-[cytochrome b5] + 2 H2O [RHEA:63648] PMID:20826444
  (7Z,10Z,13Z,16Z,19Z)-docosapentaenoyl-CoA + 2 Fe(II)-[cytochrome b5] + O2 + 2 H(+) => (4Z,7Z,10Z,13Z,16Z,19Z)-docosahexaenoyl-CoA + 2 Fe(III)-[cytochrome b5] + 2 H2O [RHEA:63652] PMID:20826444
  Location: Membrane; Multi-pass membrane protein
  Evidence for the pathway: curator inference (PMID:20826444)
